Ortholog: gamma-glutamylanilide synthase
KEGG ortholog K20419
Symbol: atdA1
EC: 6.3.1.18

Functional classification
- KEGG Orthology (KO) > Not Included in Pathway or Brite > Unclassified: metabolism > Enzymes with EC numbers
- Enzymes > 6. Ligases > 6.3  Forming carbon-nitrogen bonds > 6.3.1  Acid-D-ammonia (or amine) ligases (amide synthases) > 6.3.1.18  gamma-glutamylanilide synthase

Cross-references
- COG: COG0174

References
- Takeo M et al. Function of a glutamine synthetase-like protein in bacterial aniline oxidation via gamma-glutamylanilide. J Bacteriol 195:4406-14 (2013) PMID:23893114
